Pathway: 2-oxosuberate biosynthesis
Organism: Methanocaldococcus jannaschii (strain ATCC 43067 / DSM 2661 / JAL-1 / JCM 10045 / NBRC 100440) (Methanococcus jannaschii)

Class: Organic acid metabolism

Member: Homocitrate synthase AksA, gene aksA (MJ0503), UniProt Q57926, EC 2.3.3.14, 2.3.3.-
  acetyl-CoA + 2-oxoglutarate + H2O => (2R)-homocitrate + CoA + H(+) [RHEA:12929] PMID:9665716
  2-oxoadipate + acetyl-CoA + H2O => (R)-dihomocitrate + CoA + H(+) [RHEA:44924] PMID:9665716
  2-oxoheptanedioate + acetyl-CoA + H2O => (R)-trihomocitrate + CoA + H(+) [RHEA:44928] PMID:9665716
  Function: Catalyzes the condensation of alpha-ketoglutarate and acetyl-CoA to form (R)-homocitrate. Can also catalyze the condensation of alpha-ketoadipate with acetyl-CoA to form (R)-homo(2)citrate, and the condensation of alpha-ketopimelate with acetyl-CoA to form (R)-homo(3)citrate. These reactions are part of the biosynthesis pathway of coenzyme B and biotin.
  Evidence for the pathway: experimental (PMID:9665716)
Member: Homoisocitrate dehydrogenase, gene aksF (MJ1596), UniProt Q58991, EC 1.1.1.87, 1.1.1.-
  (2R,3S)-homoisocitrate + NAD(+) => 2-oxoadipate + CO2 + NADH [RHEA:11900] PMID:10940051, PMID:18765671
  (2R,3S)-iso(homo)2citrate + NAD(+) => 2-oxoheptanedioate + CO2 + NADH [RHEA:68404] PMID:10940051, PMID:18765671
  (2R,3S)-iso(homo)3citrate + NAD(+) => 2-oxosuberate + CO2 + NADH [RHEA:68408] PMID:10940051, PMID:18765671
  Cofactors: Mg(2+)
  Function: Catalyzes the NAD-dependent oxidation and decarboxylation of (2R,3S)-homoisocitrate, (2R,3S)-homo(2)-isocitrate and (2R,3S)-homo(3)-isocitrate, into 2-oxoadipate, 2-oxopimelate (2-oxoheptanedioate), and 2-oxosuberate, respectively. All these substrates are intermediates in the biosynthesis of biotin and of 7-mercaptoheptanoate, a moiety of coenzyme B in methanoarchaea (PubMed:10940051, PubMed:18765671). Is also able to produce 2-oxoazelate from (2R,3S)-homo(4)-isocitrate in vitro, but this substrate is probably not physiologically relevant (PubMed:18765671). Is unable to use any isomer of isocitrate or isopropylmalate as a substrate, and NADP as an oxidant (PubMed:10940051).
  Evidence for the pathway: experimental (PMID:10940051)
Member: Methanogen homoaconitase large subunit, gene hacA (MJ1003), UniProt Q58409, EC 4.2.1.114
  (2R)-homocitrate => (2R,3S)-homoisocitrate [RHEA:32303] PMID:18765671
  (2R)-homocitrate => cis-homoaconitate + H2O [RHEA:26101] PMID:18765671
  cis-homoaconitate + H2O => (2R,3S)-homoisocitrate [RHEA:15485] PMID:18765671
  cis-(homo)2aconitate + H2O => (2R,3S)-iso(homo)2citrate [RHEA:68416] PMID:18765671
  cis-(homo)3aconitate + H2O => (2R,3S)-iso(homo)3citrate [RHEA:68420] PMID:18765671
  (R)-malate = maleate + H2O [RHEA:23692] PMID:18765671
  cis-aconitate + H2O = D-threo-isocitrate [RHEA:22144] PMID:20170198
  Cofactors: [4Fe-4S] cluster
  Function: Component of a hydro-lyase with broad substrate specificity for cis-unsaturated tricarboxylic acids. Catalyzes both the reversible dehydration of (R)-homocitrate ((R)-2-hydroxybutane-1,2,4-tricarboxylate) to produce cis-homoaconitate ((Z)-but-1-ene-1,2,4-tricarboxylate), and its hydration to homoisocitrate ((1R,2S)-1-hydroxybutane-1,2,4-tricarboxylate). Is also able to hydrate the analogous longer chain substrates cis-homo(2)-aconitate, cis-homo(3)-aconitate, and even the non-physiological cis-homo(4)-aconitate with similar efficiency. These reactions are part of the biosynthesis pathway of coenzyme B. Can also catalyze the hydration of maleate to (R)-malate, and that of cis-aconitate. Cannot catalyze the hydration of citraconate and the dehydration of (S)-homocitrate, citramalate, 2-isopropylmalate, 3-isopropylmalate, citrate or threo-DL-isocitrate.
  Evidence for the pathway: curator inference (PMID:18765671)
Member: Methanogen homoaconitase small subunit, gene hacB (MJ1271), UniProt Q58667, EC 4.2.1.114
  (2R)-homocitrate => (2R,3S)-homoisocitrate [RHEA:32303] PMID:18765671
  (2R)-homocitrate => cis-homoaconitate + H2O [RHEA:26101] PMID:18765671
  cis-homoaconitate + H2O => (2R,3S)-homoisocitrate [RHEA:15485] PMID:18765671
  cis-(homo)2aconitate + H2O => (2R,3S)-iso(homo)2citrate [RHEA:68416] PMID:18765671
  cis-(homo)3aconitate + H2O => (2R,3S)-iso(homo)3citrate [RHEA:68420] PMID:18765671
  (R)-malate = maleate + H2O [RHEA:23692] PMID:18765671
  cis-aconitate + H2O = D-threo-isocitrate [RHEA:22144] PMID:20170198
